Crxos (MGI:MGI:2451355)
Organism: Mus musculus
Type: Gene Ontology causal activity model

Annotated activities:
- Crxos acts causally upstream of or within blastocyst hatching [PMID 27869233]